FZD6
Type: protein
Organism: Homo sapiens
Identifier: O60353
Protein name: Frizzled-6

Curated causal relations that act on it:
- WNT1 (Proto-oncogene Wnt-1) up-regulates the activity of FZD6 by binding.
  Evidence (PMID 22944199; Homo sapiens, muscle, skeletal muscle): Distinctly, wnt1 signals through fzd receptors 1 and 6 in the epaxial domain of the somite, to regulate myf5 expression via the canonical bcatenin pathway.
- WNT11 (Protein Wnt-11) up-regulates the activity of FZD6 by binding.
  Evidence (PMID 16273260; Homo sapiens, lung cancer cell, melanoma cell): Human wnt5a, wnt5b and wnt11 are non-canonical wnt ligands transducing pcp signals through fzd3 or fzd6 receptors.
- WNT5A (Protein Wnt-5a) up-regulates the activity of FZD6 by binding.
  Evidence (PMID 16273260; Homo sapiens, lung cancer cell, melanoma cell): Human wnt5a, wnt5b and wnt11 are non-canonical wnt ligands transducing pcp signals through fzd3 or fzd6 receptors.
- WNT5B (Protein Wnt-5b) up-regulates FZD6 by binding.
  Evidence (PMID 16273260; Homo sapiens, lung cancer cell, melanoma cell): Human wnt5a, wnt5b and wnt11 are non-canonical wnt ligands transducing pcp signals through fzd3 or fzd6 receptors.
- hsa-miR-199a-5p (microRNA) represses the expression of FZD6 by post transcriptional regulation.
  Evidence (PMID 25772759; Homo sapiens, DLD-1 cell): Observations suggest that miR-199a-5p targeted the 3'-UTR of FZD6 mRNA directly, resulting in inhibition of its expression in CRC.
- ZNRF3 (E3 ubiquitin-protein ligase ZNRF3) down-regulates the quantity of FZD6 by ubiquitination.
  Evidence (PMID 22575959; Homo sapiens, HEK-293 cell): Here we show that the cell-surface transmembrane E3 ubiquitin ligase zinc and ring finger 3 (ZNRF3) and its homologue ring finger 43 (RNF43) are negative feedback regulators of Wnt signalling. ZNRF3 is associated with the Wnt receptor complex, and inhibits Wnt signalling by promoting the turnover of frizzled and LRP6.